Reaction: ATP + Cob(II)alamin <-> Triphosphate + Coenzyme B12 (SABIO-RK)

Lactobacillus reuteri: cob(I)yrinic acid a,c-diamide adenosyltransferase (EC 2.5.1.17).
  - ATP + Cob(II)alamin => Coenzyme B12 + Triphosphate; recombinant; pH 8, 37 °C; concentration(ATP) 1e-06 to 0.001 M, concentration(Cob(II)alamin) 4e-06 to 0.0002 M, Km(ATP) 5.5e-06 ± 1.1e-06 M, kcat 0.029 ± 0.001 s^-1, kcat/Km(ATP) 5500 ± 1100 M^-1 s^-1
Lactobacillus reuteri: cob(I)yrinic acid a,c-diamide adenosyltransferase (EC 2.5.1.17), cobA (Q50EJ2). Source: Residue Phe112 of the human-type corrinoid adenosyltransferase (PduO) enzyme of Lactobacillus reuteri is critical to the formation of the four-coordinate Co(II) corrinoid substrate and to the activity of the enzyme (PMID 19236001).
  - ATP + Cob(II)alamin => Coenzyme B12 + Triphosphate
  - ATP + Cob(II)alamin => Triphosphate + Coenzyme B12; recombinant; pH 8, 37 °C; concentration(ATP) 1e-06 to 0.001 M, kcat/Km(Cob(II)alamin) 4800 ± 900 M^-1 s^-1, kcat 0.038 ± 0.005 s^-1, concentration(Cob(II)alamin) 4e-06 to 0.0002 M, Km(Cob(II)alamin) 7.8e-06 ± 1.1e-06 M
  - ATP + Cob(II)alamin => Triphosphate + Coenzyme B12
  - Cob(II)alamin + ATP => Triphosphate + Coenzyme B12